Schematic illustrations of (A) the preparation and functionalization of aaMOF, and (B) the chemoradiotherapy mechanism based on the tumor-responsive degradation of aaMOF acting against the self-defense pathway
PMC12242832
